Runx1 (runt related transcription factor 1)
Mus musculus, PhosphoSitePlus regulatory sites

Protein type: DNA-binding; Oncoprotein; Transcription factor
UniProt: Q03347

Modified sites with a known effect (6):
- Y260 phosphorylation: SYDQSYQyLGSITSS | function: activity, induced; protein stabilization | process: transcription, induced | protein binding: HDAC1 (disrupted) | other binding: DNA (induced) | PMID 26598521
- S276 phosphorylation: VHPATPIsPGRASGM | function: protein degradation; ubiquitination | PMID 24771859
- Y375 phosphorylation: FQTGSPSyHLYYGAS | domain RunxI | function: activity, induced; protein stabilization | process: transcription, induced | protein binding: HDAC1 (disrupted) | other binding: DNA (induced) | PMID 26598521
- Y378 phosphorylation: GSPSYHLyYGASAGS | domain RunxI | function: activity, induced; protein stabilization | process: transcription, induced | protein binding: HDAC1 (disrupted) | other binding: DNA (induced) | PMID 26598521
- Y379 phosphorylation: SPSYHLYyGASAGSY | domain RunxI | function: activity, induced; protein stabilization | process: transcription, induced | protein binding: HDAC1 (disrupted) | other binding: DNA (induced) | PMID 26598521
- Y386 phosphorylation: YGASAGSyQFSMVGG | domain RunxI | function: activity, induced; protein stabilization | process: transcription, induced | protein binding: HDAC1 (disrupted) | other binding: DNA (induced) | PMID 26598521
